Drug: Avelumab (USAN/INN)
KEGG drug D10817
Also called: Avelumab (genetical recombination) (JAN); Bavencio (TN)

## Properties
- Type: Peptide Monoclonal antibody
- Sequence: (Heavy chain) EVQLLESGGG LVQPGGSLRL SCAASGFTFS SYIMMWVRQA PGKGLEWVSS IYPSGGITFY ADTVKGRFTI SRDNSKNTLY LQMNSLRAED TAVYYCARIK LGTVTTVDYW GQGTLVTVSS ASTKGPSVFP LAPSSKSTSG GTAALGCLVK DYFPEPVTVS WNSGALTSGV HTFPAVLQSS GLYSLSSVVT VPSSSLGTQT YICNVNHKPS NTKVDKKVEP KSCDKTHTCP PCPAPELLGG PSVFLFPPKP KDTLMISRTP EVTCVVVDVS HEDPEVKFNW YVDGVEVHNA KTKPREEQYN STYRVVSVLT VLHQDWLNGK EYKCKVSNKA LPAPIEKTIS KAKGQPREPQ VYTLPPSRDE LTKNQVSLTC LVKGFYPSDI AVEWESNGQP ENNYKTTPPV LDSDGSFFLY SKLTVDKSRW QQGNVFSCSV MHEALHNHYT QKSLSLSPGK (Light chain) QSALTQPASV SGSPGQSITI SCTGTSSDVG GYNYVSWYQQ HPGKAPKLMI YDVSNRPSGV SNRFSGSKSG NTASLTISGL QAEDEADYYC SSYTSSSTRV FGTGTKVTVL GQPKANPTVT LFPPSSEELQ ANKATLVCLI SDFYPGAVTV AWKADGSPVK AGVETTKPSK QSNNKYAASS YLSLTPEQWK SHRSYSCQVT HEGSTVEKTV APTECS (Disulfide bridge: H22-H96, H147-H203, H223-L215, H2229-H'229, H232-H'232, H264-H324, H370-H428, H'22-H'96, H'147-H'203, H'223-L'215, H'264-H'324, H'370-H'428, L22-L90, H138-L197, L'22-L'90, L'138-L'197)

## Efficacy
- Antineoplastic, Immunomodulator, Anti-PD-L1 antibody

## Diseases
- Merkel cell carcinoma
- Urothelial carcinoma
- Renal cell carcinoma

## Targets
- PDL1 (CD274)

## Pathways of the targets
- Cell adhesion molecule (CAM) interaction (hsa04514)
- PD-L1 expression and PD-1 checkpoint pathway in cancer (hsa05235)

## Class
- Antineoplastic
- DG02938  Immune checkpoint inhibitor

## Classification
- Anatomical Therapeutic Chemical (ATC) classification > L ANTINEOPLASTIC AND IMMUNOMODULATING AGENTS > L01 ANTINEOPLASTIC AGENTS > L01F MONOCLONAL ANTIBODIES AND ANTIBODY DRUG CONJUGATES > L01FF PD-1/PD-L1 (Programmed cell death protein 1/death ligand 1) inhibitors > L01FF04 Avelumab
- USP drug classification > Antineoplastics > Monoclonal Antibody/Antibody-Drug Conjugate > Anti-PD1 Antibodies > Avelumab
- Therapeutic category of drugs in Japan > 4  Agents affecting cellular function > 42  Antineoplastics > 429  Miscellaneous > 4291  Other Antitumors
- Drug groups > Antineoplastic > DG02938  Immune checkpoint inhibitor
- Drug classes > Antineoplastic > DG02938  Immune checkpoint inhibitor
- Target-based classification of drugs > Cell surface molecules and ligands > Other cell surface molecules > Immune checkpoints > PDL1 (CD274)
- New drug approvals in the USA [br08319.html] > New molecular entities and new therapeutic biological products
- New drug approvals in Europe [br08329.html] > European public assessment reports (EPAR) authorised medicine
- New drug approvals in Japan [br08318.html] > Drugs with new active ingredients
- New drug approvals in the USA, Europe and Japan [br08328.html] > Approval dates by FDA, EMA and PMDA
- Pharmacogenomic biomarkers [br08341.html] > Somatic variations in targeted cancer therapies

## Comment
- Therapeutic category: 4291
- ATC code: L01FF04
- Product: D10817<JP/US>

## Cross-references
- CAS: 1537032-82-8
- PubChem: 319902617
